Organism: Shewanella putrefaciens (strain CN-32 / ATCC BAA-453)

Sub-pathway: D-ribose 5-phosphate from D-ribulose 5-phosphate (non-oxidative stage)
Step 1 of 1: Ribose-5-phosphate isomerase A, gene rpiA (Sputcn32_2931), UniProt A4Y9L3, EC 5.3.1.6
  aldehydo-D-ribose 5-phosphate = D-ribulose 5-phosphate [RHEA:14657]
  Evidence for the pathway: by sequence model

Sub-pathway: D-glyceraldehyde 3-phosphate and beta-D-fructose 6-phosphate from D-ribose 5-phosphate and D-xylulose 5-phosphate (non-oxidative stage)
Step 2 of 3: Transaldolase, gene tal (Sputcn32_1049), UniProt A4Y494, EC 2.2.1.2
  D-sedoheptulose 7-phosphate + D-glyceraldehyde 3-phosphate = D-erythrose 4-phosphate + beta-D-fructose 6-phosphate [RHEA:17053]
  Location: Cytoplasm
  Evidence for the pathway: by sequence model

Pathway: pentose phosphate pathway (carbohydrate degradation) in Shewanella putrefaciens (strain CN-32 / ATCC BAA-453).
